PD 0166285
Homo sapiens, Comparative Toxicogenomics Database, MeSH C440869

PD 0166285 results in decreased activity of protein:
- PKMYT1 (PMID 29941193)
